TOF2 (SGD:S000001718)
GO-CAM causal activity model. Organism: Saccharomyces cerevisiae S288C.

Annotated activities:
- TOF2 acts in rDNA heterochromatin formation [PMID 17043313]
- TOF2 acts in protein localization to nucleolar rDNA repeats [PMID 19362534]
- TOF2 acts in rDNA chromatin condensation [PMID 18923139]
- TOF2 acts in nucleolus organization [PMID 18595708]
- TOF2 has phosphatase activator activity [PMID 18595708]
Other statements:
- TOF2 (located in mitochondrion) [PMID 16823961]
- TOF2 (located in nucleolus) [PMID 18595708]